Xamoterol
Rattus norvegicus, Comparative Toxicogenomics Database, MeSH D017307

Xamoterol results in increased expression of mRNA:
- Hmox1 (PMID 15179140)

Xamoterol results in increased expression of protein:
- Hmox1 (PMID 15179140)

Interactions in context:
- Xamoterol binds to and results in decreased activity of ADRB1 protein (PMID 2888869)
- Metoprolol inhibits the reaction [Xamoterol results in increased expression of HMOX1 protein] (PMID 15179140)
